Ligand: FNDR-20123
Type: synthetic organic

Targets:
Plasmodium falciparum histone deacetylase 1 [HDAC1] (pIC50 7.4; plasmodium falciparum 3d7; SYBR Green assay; PMID 33046062)
Plasmodium falciparum histone deacetylase 1 (pIC50 6.7; plasmodium falciparum; Activity against male gametocytes. IC50 values of 190 nM for male and  > 5 µM for female gametocytes; PMID 33046062)
Plasmodium falciparum histone deacetylase 1 (pIC50 7.8; plasmodium falciparum dd2; PMID 33046062)
Plasmodium falciparum histone deacetylase 1 (pIC50 7.9; plasmodium falciparum tm90c2b; PMID 33046062)
Plasmodium falciparum histone deacetylase 1 (pIC50 7.8; plasmodium falciparum 7g8; PMID 33046062)
Plasmodium falciparum histone deacetylase 1 (pIC50 7.7; plasmodium falciparum k1; PMID 33046062)
Plasmodium falciparum histone deacetylase 1 (pIC50 7.6; plasmodium falciparum nf54; PMID 33046062)